D-Man-alpha-(1->3)-D-Glc-beta-(1->4)-D-Glc-alpha-1-diphosphoundecaprenol 2-beta-glucuronosyltransferase
EC 2.4.1.264
Class: Transferases > Glycosyltransferases > Hexosyltransferases
Systematic name: UDP-alpha-D-glucuronate:alpha-D-Man-(1->3)-beta-D-Glc-(1->4)-alpha-D-Glc-1-diphospho-ditrans,octacis-undecaprenol beta-1,2-glucuronosyltransferase (configuration-inverting)
Also called: GumK; UDP-glucuronate:D-Man-alpha-(1->3)-D-Glc-beta-(1->4)-D-Glc-alpha-1-diphospho-ditrans,octacis-undecaprenol beta-1,2-glucuronyltransferase; D-Man-alpha-(1->3)-D-Glc-beta-(1->4)-D-Glc-alpha-1-diphosphoundecaprenol 2-beta-glucuronyltransferase

## Reaction
  UDP-alpha-D-glucuronate + alpha-D-Man-(1->3)-beta-D-Glc-(1->4)-alpha-D-Glc-1-diphospho-ditrans,octacis-undecaprenol = UDP + beta-D-GlcA-(1->2)-alpha-D-Man-(1->3)-beta-D-Glc-(1->4)-alpha-D-Glc-1-diphospho-ditrans,octacis-undecaprenol

## Reactions in KEGG
  UDP-glucuronate + D-Man-alpha-(1->3)-D-Glc-beta-(1->4)-D-Glc-alpha-1-diphospho-ditrans,octacis-undecaprenol <=> UDP + D-GlcA-beta-(1->2)-D-Man-alpha-(1->3)-D-Glc-beta-(1->4)-D-Glc-alpha-1-diphospho-ditrans,octacis-undecaprenol (R09732)

## Substrates
  UDP-alpha-D-glucuronate; alpha-D-Man-(1->3)-beta-D-Glc-(1->4)-alpha-D-Glc-1-diphospho-ditrans,octacis-undecaprenol

## Products
  UDP; beta-D-GlcA-(1->2)-alpha-D-Man-(1->3)-beta-D-Glc-(1->4)-alpha-D-Glc-1-diphospho-ditrans,octacis-undecaprenol

## Comment
  The enzyme is involved in the biosynthesis of the exopolysaccharides xanthan (in the bacterium Xanthomonas campestris) and acetan (in the bacterium Gluconacetobacter xylinus).

## Orthologs
  2-beta-glucuronyltransferase (gumK, K13659)

## History
  EC 2.4.1.264 created 2011, modified 2016

## References
  Katzen F et al. Xanthomonas campestris pv. campestris gum mutants: effects on xanthan biosynthesis and plant virulence. J Bacteriol 180:1607-17 (1998) PMID:9537354
  Ielpi L et al. Sequential assembly and polymerization of the polyprenol-linked pentasaccharide repeating unit of the xanthan polysaccharide in Xanthomonas campestris. J Bacteriol 175:2490-500 (1993) PMID:7683019
  Kim SY et al. Mutational analysis of the gum gene cluster required for xanthan biosynthesis in  Xanthomonas oryzae pv oryzae. Biotechnol Lett 31:265-70 (2009) PMID:18854951
  Barreras M et al. Crystallization and preliminary crystallographic characterization of GumK, a membrane-associated glucuronosyltransferase from Xanthomonas campestris required for xanthan polysaccharide synthesis. Acta Crystallogr Sect F Struct Biol Cryst Commun 62:880-3 (2006) PMID:16946469
  Barreras M et al. Structure and mechanism of GumK, a membrane-associated glucuronosyltransferase. J Biol Chem 283:25027-35 (2008) PMID:18596046
  Vojnov AA et al. Biosynthesis of a substituted cellulose from a mutant strain of Xanthomonas campestris. Carbohydr Res 337:315-26 (2002) PMID:11841812
  Barreras M et al. Functional characterization of GumK, a membrane-associated beta-glucuronosyltransferase from Xanthomonas campestris required for xanthan polysaccharide synthesis. Glycobiology 14:233-41 (2004) PMID:14736729
